A KEGG reference pathway (all organisms)

Interactions and regulation:
  Key: -> activation, -| inhibition, => induced expression, =| repressed expression, --- binding, -+- dissociation, ..> indirect effect, -/- lost interaction, ... state change.
  TNF -> TNFRSF1A
  TNFRSF1A -> TRADD
  TRADD --- TRAF2/TRAF5; RIPK1
  TRAF2/TRAF5 --- the complex of BIRC2_3/XIAP + RBCK1/RNF31/SHARPIN
  the complex of BIRC2_3/XIAP + RBCK1/RNF31/SHARPIN -| RIPK1 (ubiquitination)
  TNFSF10 -> TNFRSF10A_B
  TNFRSF10A_B -> RIPK1
  RBCK1/RNF31/SHARPIN --- BIRC2_3/XIAP; SPATA2
  SPATA2 -> CYLD
  CYLD -> RIPK1
  RIPK1 -> RIPK3 (phosphorylation)
  RIPK3 -> CYBB
  RIPK3 -> CAMK2; GLUD1_2; glnA; PYG; MLKL (phosphorylation)
  RIPK3 -> Calcium cation (indirect effect)
  RIPK3 -> SMPD1; JNK (indirect effect)
  CYBB -> CAMK2
  CAMK2 -> the complex of SLC25A4S + VDAC1/VDAC2/VDAC3 + PPID (indirect effect)
  JNK -| FTH1/FTL (indirect effect)
  Calcium cation -> PLA2G4; CAPN1/CAPN2
  MLKL -> PGAM5; NLRP3
  NLRP3 --- the complex of PYCARD + CASP1
  PGAM5 -> DNM1L (dephosphorylation)
  FADD --- CASP8
  CASP8 -| CYLD; RIPK1; RIPK3
  CFLAR -| CASP8
  the complex of VDAC1/VDAC2/VDAC3 + PPID --- SLC25A4S
  TNFSF6 -> TNFRSF6
  IFNA/IFNB/IFNG -> IFNAR1 group (IFNAR1, IFNAR2, IFNGR1, IFNGR2)
  IFNAR1 group -> JAK1 group (JAK1, JAK2, JAK3, TYK2)
  JAK1 group -> STAT1 group (STAT1, STAT2, STAT3, STAT4, STAT5A, STAT5B, STAT6)
  STAT1 group => EIF2AK2; RIPK1
  RIPK1 -| SLC25A4S (indirect effect)
  EIF2AK2 -> RIPK1
  TLR4 -> TIRP
  TIRP -> TRIF
  TRIF -> RIPK3
  IRF9 --- STAT1 group
  USP21 -> RIPK1
  SQSTM1 -> RIPK1
  HSP90A -> RIPK1; RIPK3
  ZBP1 -> RIPK3
  TNFAIP3 -| RIPK3
  PARP1 -> Calcium cation
  CAPN1/CAPN2 -> BID
  BID -> BAX
  BAX -> AIFM1
  TLR3 -> TRIF
  BCL2 -| BAX
  HSP90A -> MLKL
  H2A --- the complex of AIFM1 + PPIA
  CHMP2A group (CHMP2A, CHMP2B, VPS24, CHMP4A_B, CHMP4C, CHMP6, VPS4, CHMP1, CHMP5, CHMP7) --- MLKL
  MLKL -> TRPM7
  CASP1 -> IL1B

Orthologs on the map:
  glutamate dehydrogenase (NAD(P)+) (GLUD1_2, gdhA, K00261) [EC 1.4.1.3]: human GLUD1, GLUD2
  arachidonate 15-lipoxygenase (ALOX15, K00460) [EC 1.13.11.33]: human ALOX15
  ferritin heavy chain (FTH1, K00522) [EC 1.16.3.1]: human FTH1, FTMT
  glycogen phosphorylase (PYG, glgP, K00688) [EC 2.4.1.1]: human PYGB, PYGL, PYGM; budding yeast GPH1; E. coli malP, glgP
  calpain-1 (CAPN1, K01367) [EC 3.4.22.52]: human CAPN1
  caspase 1 (CASP1, K01370) [EC 3.4.22.36]: human CASP1
  glutamine synthetase (glnA, GLUL, K01915) [EC 6.3.1.2]: human GLUL; budding yeast GLN1; E. coli glnA
  apoptosis regulator BAX (BAX, K02159): human BAX
  apoptosis regulator Bcl-2 (BCL2, K02161): human BCL2
  FAS-associated death domain protein (FADD, K02373): human FADD
  receptor-interacting serine/threonine-protein kinase 1 (RIPK1, RIP1, K02861) [EC 2.7.11.1]: human RIPK1
  tumor necrosis factor superfamily, member 2 (TNF, TNFA, K03156): human TNF
  tumor necrosis factor receptor superfamily member 1A (TNFRSF1A, TNFR1, K03158): human TNFRSF1A
  tumor necrosis factor receptor type 1-associated DEATH domain protein (TRADD, K03171): human TRADD
  TNF receptor-associated factor 2 (TRAF2, K03173) [EC 2.3.2.27]: human TRAF2
  peptidyl-prolyl cis-trans isomerase A (cyclophilin A) (PPIA, K03767) [EC 5.2.1.8]: human PPIAL4H, PPIAP40, PPIAP59, PPIA, PPIAL4G, PPIAL4D, PPIAL4A, PPIAL4C, PPIAL4F, PPIAL4E; E. coli ppiA
  calpain-2 (CAPN2, K03853) [EC 3.4.22.53]: human CAPN2
  molecular chaperone HtpG (HSP90A, htpG, K04079): human HSP90AA1, HSP90AB1; budding yeast HSC82, HSP82; E. coli htpG
  interleukin 1 alpha (IL1A, K04383): human IL1A
  tumor necrosis factor ligand superfamily member 6 (TNFSF6, FASL, K04389): human FASLG
  tumor necrosis factor receptor superfamily member 6 (TNFRSF6, FAS, K04390): human FAS
  caspase 8 (CASP8, K04398) [EC 3.4.22.61]: human CASP8
  mitogen-activated protein kinase 8/9/10 (c-Jun N-terminal kinase) (JNK, K04440) [EC 2.7.11.24]: human MAPK8, MAPK9, MAPK10
  Janus kinase 2 (JAK2, K04447) [EC 2.7.10.2]: human JAK2
  calcium/calmodulin-dependent protein kinase (CaM kinase) II (CAMK2, K04515) [EC 2.7.11.17]: human CAMK2A, CAMK2B, CAMK2D, CAMK2G
  interleukin 1 beta (IL1B, K04519): human IL1B
  interferon gamma (IFNG, K04687): human IFNG
  signal transducer and activator of transcription 3 (STAT3, K04692): human STAT3
  interferon regulatory factor 9 (IRF9, ISGF3G, K04693): human IRF9
  tumor necrosis factor ligand superfamily member 10 (TNFSF10, TRAIL, K04721): human TNFSF10
  tumor necrosis factor receptor superfamily member 10A/B (TNFRSF10A_B, TRAILR1_2, K04722): human TNFRSF10D, TNFRSF10C, TNFRSF10B, TNFRSF10A
  CASP8 and FADD-like apoptosis regulator (CFLAR, FLIP, K04724): human CFLAR
  E3 ubiquitin-protein ligase XIAP (XIAP, BIRC4, K04725) [EC 2.3.2.27]: human XIAP
  BH3 interacting domain death agonist (BID, K04726): human BID
  apoptosis-inducing factor 1 (AIFM1, PDCD8, K04727) [EC 1.-.-.-]: human AIFM1
  transient receptor potential cation channel subfamily M member 7 (TRPM7, CHAK1, K04982) [EC 2.7.11.1]: human TRPM7
  interferon receptor 1 (IFNAR1, K05130): human IFNAR1
  interferon receptor 2 (IFNAR2, K05131): human IFNAR2
  interferon gamma receptor 1 (IFNGR1, CD119, K05132): human IFNGR1
  interferon gamma receptor 2 (IFNGR2, K05133): human IFNGR2
  toll-like receptor 3 (TLR3, CD283, K05401): human TLR3
  TRIF-related adaptor molecule (TIRP, TRAM, K05409): human TICAM2
  interferon alpha (IFNA, K05414): human IFNA1, IFNA2, IFNA4, IFNA5, IFNA6, IFNA7, IFNA8, IFNA10, IFNA13, IFNA14, IFNA16, IFNA17, IFNA21
  interferon beta (IFNB, K05415): human IFNB1
  toll-like receptor adapter molecule 1 (TRIF, K05842): human TICAM1
  voltage-dependent anion channel protein 1 (VDAC1, K05862): human VDAC1
  solute carrier family 25 (mitochondrial adenine nucleotide translocator), member 4/5/6/31 (SLC25A4S, ANT, K05863): human SLC25A4, SLC25A5, SLC25A6, SLC25A31; budding yeast PET9, AAC3, AAC1
  peptidyl-prolyl isomerase D (PPID, CYPD, K05864) [EC 5.2.1.8]: human PPID; budding yeast CPR7, CPR6
  ubiquitin carboxyl-terminal hydrolase CYLD (CYLD, USLP2, K08601) [EC 3.4.19.12]: human CYLD
  receptor-interacting serine/threonine-protein kinase 3 (RIPK3, K08847) [EC 2.7.11.1]: human RIPK3
  mixed lineage kinase domain-like (MLKL, K08849) [EC 2.7.11.1]: human MLKL
  TNF receptor-associated factor 5 (TRAF5, K09849): human TRAF5
  toll-like receptor 4 (TLR4, CD284, K10160): human TLR4
  RanBP-type and C3HC4-type zinc finger-containing protein 1 (RBCK1, HOIL1, K10630) [EC 2.3.2.31]: human RBCK1
  high mobility group protein B1 (HMGB1, K10802): human HMGB1
  Janus kinase 1 (JAK1, K11217) [EC 2.7.10.2]: human JAK1
  Janus kinase 3 (JAK3, K11218) [EC 2.7.10.2]: human JAK3
  non-receptor tyrosine-protein kinase TYK2 (TYK2, K11219) [EC 2.7.10.2]: human TYK2
  signal transducer and activator of transcription 1 (STAT1, K11220): human STAT1
  signal transducer and activator of transcription 2 (STAT2, K11221): human STAT2
  signal transducer and activator of transcription 4 (STAT4, K11222): human STAT4
  signal transducer and activator of transcription 5A (STAT5A, K11223): human STAT5A
  signal transducer and activator of transcription 5B (STAT5B, K11224): human STAT5B
  signal transducer and activator of transcription 6 (STAT6, K11225): human STAT6
  histone H2A (H2A, K11251): human H2AL3, H2AC1, H2AC8, H2AC7, H2AX, H2AZ1, H2AC21, H2AB2, H2AB1, MACROH2A2, H2AJ, H2AC19, H2AC13, H2AC15, H2AC14, H2AC16, H2AC6, H2AC4, H2AC17, H2AC18, H2AC20, H2AB3, H2AC12, H2AC11, H2AC25, H2AZ2, MACROH2A1; budding yeast HTA2, HTA1, HTZ1
  tumor necrosis factor, alpha-induced protein 3 (TNFAIP3, A20, K11859) [EC 3.4.19.12]: human TNFAIP3
  E3 ubiquitin-protein ligase RNF31 (RNF31, HOIP, K11974) [EC 2.3.2.31]: human RNF31
  charged multivesicular body protein 2A (CHMP2A, K12191): human CHMP2A; budding yeast DID4
  charged multivesicular body protein 2B (CHMP2B, K12192): human CHMP2B
  charged multivesicular body protein 3 (VPS24, CHMP3, K12193): human RNF103-CHMP3, CHMP3; budding yeast VPS24
  charged multivesicular body protein 4A/B (CHMP4A_B, SNF7, K12194): human CHMP4B, CHMP4A, CHMP4C; budding yeast SNF7
  charged multivesicular body protein 6 (CHMP6, VPS20, K12195): human CHMP6; budding yeast VPS20
  vacuolar protein-sorting-associated protein 4 (VPS4, K12196): human VPS4A, VPS4B; budding yeast VPS4
  charged multivesicular body protein 1 (CHMP1, VPS46, K12197): human CHMP1A, CHMP1B; budding yeast DID2
  charged multivesicular body protein 5 (CHMP5, VPS60, K12198): human CHMP5; budding yeast VPS60
  sphingomyelin phosphodiesterase (SMPD1, ASM, K12350) [EC 3.1.4.12]: human SMPD1
  apoptosis-associated speck-like protein containing a CARD (PYCARD, ASC, K12799): human PYCARD
  NACHT, LRR and PYD domains-containing protein 3 (NLRP3, PYPAF1, K12800): human NLRP3
  Z-DNA binding protein 1 (ZBP1, DAI, K12965): human ZBP1
  interleukin 33 (IL33, K12967): human IL33
  ferritin light chain (FTL, K13625): human FTL
  sequestosome 1 (SQSTM1, K14381): human SQSTM1
  voltage-dependent anion channel protein 2 (VDAC2, K15040): human VDAC2; budding yeast POR2, POR1
  voltage-dependent anion channel protein 3 (VDAC3, K15041): human VDAC3
  charged multivesicular body protein 7 (CHMP7, K15053): human CHMP7; budding yeast CHM7
  serine/threonine-protein phosphatase PGAM5 (PGAM5, K15637) [EC 3.1.3.16]: human PGAM5
  baculoviral IAP repeat-containing protein 2/3 (BIRC2_3, K16060): human BIRC2, BIRC3
  eukaryotic translation initiation factor 2-alpha kinase 2 (EIF2AK2, K16195) [EC 2.7.11.1]: human EIF2AK2
  cytosolic phospholipase A2 (PLA2G4, CPLA2, K16342) [EC 3.1.1.4]: human PLA2G4B, PLA2G4E, PLA2G4F, PLA2G4D, PLA2G4A, PLA2G4C, JMJD7-PLA2G4B
  dynamin 1-like protein (DNM1L, DNM1, K17065) [EC 3.6.5.5]: human DNM1L; budding yeast DNM1
  spermatogenesis-associated protein 2 (SPATA2, K17595): human SPATA2L, SPATA2
  shank-associated RH domain-interacting protein (SHARPIN, K20894): human SHARPIN
  NADPH oxidase 2 (CYBB, NOX2, K21421) [EC 1.-.-.-]: human CYBB
  ubiquitin carboxyl-terminal hydrolase 21 (USP21, K21634) [EC 3.4.19.12]: human USP21
  poly [ADP-ribose] polymerase 1 (PARP1, K24070) [EC 2.4.2.30]: human PARP1
  charged multivesicular body protein 4C (CHMP4C, SNF7, K24782): human CHMP4C

Compounds:
  ATP (C00002)
  Hydrogen peroxide (C00027)
  Calcium cation (C00076)
  N-Acylsphingosine (C00195)
  Arachidonate (C00219)
  Magnesium cation (C00305)
  Sphingosine (C00319)
  Sphingomyelin (C00550)
  N-Methyl-N'-nitro-N-nitrosoguanidine (C14592)
  Hydroxyl radical (C16844)

Name of this pathway: Necroptosis
KEGG reference pathway map04217
Class: Cellular Processes > Cell growth and death

Necroptosis is a programmed form of necrosis. It can be initiated by different stimuli, such as tumor necrosis factor (TNF), TNF-related apoptosis-inducing ligand (TRAIL), Fas ligand (FasL), interferon (IFN), LPS, viral DNA or RNA, DNA-damage agent and requires the kinase activity of receptor-interacting protein 1 (RIPK1) and RIPK3. Its execution involves ROS generation, calcium overload, the opening of the mitochondrial permeability transition pore, mitochondrial fission, inflammatory response and chromatinolysis. Necroptosis participates in many pathogenesis of diseases, including neurological diseases, retinal disorders, acute kidney injury, inflammatory diseases and microbial infections.

Network elements (human):
  TNF-RIPK1/3 signaling pathway (N01621)
  CYLD regulation of RIPK1/3 (N01625)
  TLR3-RIPK3 signaling pathway (N01633)
  TLR4-RIPK3 signaling pathway (N01634)
  SQSTM1 regulation of RIPK1/3 (N01650)
  IFN-RIPK1/3 signaling pathway (N01662)
  CASP8 regulation of RIPK1/3 (N01663)

Related pathways:
  Alanine, aspartate and glutamate metabolism (map00250)
  Apoptosis (map04210)
  TNF signaling pathway (map04668)
  Glucagon signaling pathway (map04922)

References:
  Vandenabeele P et al. Molecular mechanisms of necroptosis: an ordered cellular explosion. Nat Rev Mol Cell Biol 11:700-14 (2010) doi:10.1038/nrm2970
  Brenner D et al. Regulation of tumour necrosis factor signalling: live or let die. Nat Rev Immunol 15:362-74 (2015) doi:10.1038/nri3834
  Conrad M et al. Regulated necrosis: disease relevance and therapeutic opportunities. Nat Rev Drug Discov 15:348-66 (2016) doi:10.1038/nrd.2015.6
  Ofengeim D and Yuan J. Regulation of RIP1 kinase signalling at the crossroads of inflammation and cell death. Nat Rev Mol Cell Biol 14:727-36 (2013) doi:10.1038/nrm3683
  Murphy JM and Vince JE. Post-translational control of RIPK3 and MLKL mediated necroptotic cell death. F1000Res 4:F1000 Faculty Rev-1297 (2015) doi:10.12688/f1000research.7046.1
  Vanden Berghe T et al. Regulated necrosis: the expanding network of non-apoptotic cell death pathways. Nat Rev Mol Cell Biol 15:135-47 (2014) doi:10.1038/nrm3737
  Dondelinger Y et al. An evolutionary perspective on the necroptotic pathway. Trends Cell Biol 26:721-32 (2016) doi:10.1016/j.tcb.2016.06.004
  Thapa RJ et al. DAI Senses Influenza A Virus Genomic RNA and Activates RIPK3-Dependent Cell Death. Cell Host Microbe 20:674-681 (2016) doi:10.1016/j.chom.2016.09.014
  Yuan J et al. Roles of Caspases in Necrotic Cell Death. Cell 167:1693-1704 (2016) doi:10.1016/j.cell.2016.11.047
  Jorgensen I et al. Programmed cell death as a defence against infection. Nat Rev Immunol 17:151-164 (2017) doi:10.1038/nri.2016.147
  Vandenabeele P et al. The role of the kinases RIP1 and RIP3 in TNF-induced necrosis. Sci Signal 3:re4 (2010) doi:10.1126/scisignal.3115re4
  Vanlangenakker N et al. Many stimuli pull the necrotic trigger, an overview. Cell Death Differ 19:75-86 (2012) doi:10.1038/cdd.2011.164
  Moriwaki K and Chan FK. RIP3: a molecular switch for necrosis and inflammation. Genes Dev 27:1640-9 (2013) doi:10.1101/gad.223321.113
  Humphries F et al. RIP kinases: key decision makers in cell death and innate immunity. Cell Death Differ 22:225-36 (2015) doi:10.1038/cdd.2014.126
  Wegner KW et al. Complex Pathologic Roles of RIPK1 and RIPK3: Moving Beyond Necroptosis. Trends Pharmacol Sci 38:202-225 (2017) doi:10.1016/j.tips.2016.12.005
  Kupka S et al. SPATA2-Mediated Binding of CYLD to HOIP Enables CYLD Recruitment to Signaling Complexes. Cell Rep 16:2271-80 (2016) doi:10.1016/j.celrep.2016.07.086
  Goodall ML et al. The Autophagy Machinery Controls Cell Death Switching between Apoptosis and Necroptosis. Dev Cell 37:337-49 (2016) doi:10.1016/j.devcel.2016.04.018
  Xu G et al. Ubiquitin-specific peptidase 21 inhibits tumor necrosis factor alpha-induced nuclear factor kappaB activation via binding to and deubiquitinating receptor-interacting protein 1. J Biol Chem 285:969-78 (2010) doi:10.1074/jbc.M109.042689
  Jacobsen AV and Silke J. The importance of being chaperoned: HSP90 and necroptosis. Cell Chem Biol 23:205-7 (2016) doi:10.1016/j.chembiol.2016.02.003
  Gurung P et al. A20 is a regulator of necroptosis. Nat Immunol 16:596-7 (2015) doi:10.1038/ni.3174
  Feng N and Anderson ME. CaMKII is a nodal signal for multiple programmed cell death pathways in heart. J Mol Cell Cardiol 103:102-109 (2017) doi:10.1016/j.yjmcc.2016.12.007
  Zhivotovsky B et al. Adenine nucleotide translocase: a component of the phylogenetically conserved cell death machinery. Cell Death Differ 16:1419-25 (2009) doi:10.1038/cdd.2009.118
  Thapa RJ et al. Interferon-induced RIP1/RIP3-mediated necrosis requires PKR and is licensed by FADD and caspases. Proc Natl Acad Sci U S A 110:E3109-18 (2013) doi:10.1073/pnas.1301218110
  Thapa RJ et al. NF-kappaB protects cells from gamma interferon-induced RIP1-dependent necroptosis. Mol Cell Biol 31:2934-46 (2011) doi:10.1128/MCB.05445-11
  Sridharan H and Upton JW. Programmed necrosis in microbial pathogenesis. Trends Microbiol 22:199-207 (2014) doi:10.1016/j.tim.2014.01.005
  Cabon L et al. BID regulates AIF-mediated caspase-independent necroptosis by promoting BAX activation. Cell Death Differ 19:245-56 (2012) doi:10.1038/cdd.2011.91
  Baritaud M et al. Histone H2AX: The missing link in AIF-mediated caspase-independent programmed necrosis. Cell Cycle 9:3166-73 (2010) doi:10.4161/cc.9.16.12887
  Upton JW and Kaiser WJ. DAI Another Way: Necroptotic Control of Viral Infection. Cell Host Microbe 21:290-293 (2017) doi:10.1016/j.chom.2017.01.016
  Silke J et al. The diverse role of RIP kinases in necroptosis and inflammation. Nat Immunol 16:689-97 (2015) doi:10.1038/ni.3206
  Guo H and Kaiser WJ. ESCRTing Necroptosis. Cell 169:186-187 (2017) doi:10.1016/j.cell.2017.03.030
  Gong YN et al. ESCRT-III Acts Downstream of MLKL to Regulate Necroptotic Cell Death and Its Consequences. Cell 169:286-300.e16 (2017) doi:10.1016/j.cell.2017.03.020
  Petrie EJ et al. Insane in the membrane: a structural perspective of MLKL function in necroptosis. Immunol Cell Biol 95:152-159 (2017) doi:10.1038/icb.2016.125
  Cai Z et al. Plasma membrane translocation of trimerized MLKL protein is required for TNF-induced necroptosis. Nat Cell Biol 16:55-65 (2014) doi:10.1038/ncb2883
  Lawlor KE et al. RIPK3 promotes cell death and NLRP3 inflammasome activation in the absence of MLKL. Nat Commun 6:6282 (2015) doi:10.1038/ncomms7282
  Shlomovitz I et al. Mechanisms of RIPK3-induced inflammation. Immunol Cell Biol 95:166-172 (2017) doi:10.1038/icb.2016.124
  PubMed ids linked to this entry: 19696789, 19910467, 20354226, 20697198, 20823910, 21576359, 21738214, 22075985, 23898178, 23913919, 24129419, 24316671, 24452471, 24565922, 25146926, 25693118, 25988900, 26008591, 26086143, 26775689, 26971869, 27158445, 27219062, 27368376, 27545878, 27746097, 27974745, 27984721, 27999433, 28025046, 28126382, 28138137, 28279333, 28388403, 28388412
